EC 1.2.1.65: salicylaldehyde dehydrogenase

Reaction catalysed:
- salicylaldehyde + NAD(+) + H2O = salicylate + NADH + 2 H(+)
Comments:
- Involved in the naphthalene degradation pathway in some bacteria.
Class: Oxidoreductases (EC 1.-.-.-) > Acting on the aldehyde or oxo group of donors (EC 1.2.-.-) > With NAD(+) or NADP(+) as acceptor (EC 1.2.1.-)
Rhea reactions: salicylaldehyde + NAD(+) + H2O = salicylate + NADH + 2 H(+) (RHEA:18537)
Pathways recorded on its proteins:
- Aromatic compound metabolism; naphthalene degradation (2)

Swiss-Prot proteins (2 in 2 organisms):
- Pseudomonas putida (Arthrobacter siderocapsulatus): nahF (P0A391)
- Pseudomonas sp. (strain C18): doxF (P0A390)
